Metformin inhibits cancer invasion and migration by blocking EMT signaling pathway
Mechanisms of metformin inhibiting cancer invasion and migration. Yong Chang Chen, et al. Am J Transl Res. 2020;12(9):4885-4901. PMC7540116, F2

Metformin inhibits cancer invasion and migration by blocking EMT signaling pathway. Metformin suppress the process of EMT by driving down the expression of transcription factors such as SNAIL, TWIST, and ZEB. It can also regulate miRNAs in EMT signaling, including miR-200c and miR-381. In addition to the above mechanisms, metformin also inhibits EMT by antagonizing SMAD2 and/or SMAD3 combine with SMAD4 to form trimeric SMAD complexes activated by TGFβ family proteins; or inhibit PI3K/AKT/mTOR signaling by regulating TGFβ family proteins. Metformin also inhibited tyrosine kinases receptors and the main downstream pathways are PI3K/AKT/NF-κB and RAS-RAF-MEK-ERK MAPK signaling. Metformin also reduces STAT3 activation by inhibiting IL-6. ZEB, E-box-binding; TGFβ, transforming growth factor-β; NF-κB, nuclear factor kappa-B; STAT3, transcription 3; IL-6, interleukin-6.

Text mining of the figure suggests these Homo sapiens genes: SMAD2, SMAD3, STAT3, SMAD4, MTOR, ZEB2, ZEB1
